# References for The Prokaryotic Riboflavin Transporter (P-RFT) Family (TC 2.A.87)

Burgess, C.M., D.J. Slotboom, E.R. Geertsma, R.H. Duurkens, B. Poolman, and D. van Sinderen. (2006). The riboflavin transporter RibU in Lactococcus lactis: molecular characterization of gene expression and the transport mechanism. J. Bacteriol. 188: 2752-2760.
Cecchini, B. and E.B. Kearney. (1980). Uptake and binding of riboflavin by membrane vesicles of Bacillus subtilis. J. Supramol. Struct. 13: 93–100.
Duurkens, R.H., M.B. Tol, E.R. Geertsma, H.P. Permentier, D.J. Slotboom. (2007). Flavin binding to the high affinity riboflavin transporter RibU. J. Biol. Chem. 282: 10380-10386.
Gelfand, M.S., A.A. Mironov, J. Jomantas, Y.I. Kozlov, and A.D. Perumov. (1999). A conserved RNA structure element involved in the regulation of bacterial riboflavin synthesis genes. Trends Genet. 15: 439-442.
Gutiérrez-Preciado, A., A.G. Torres, E. Merino, H.R. Bonomi, F.A. Goldbaum, and V.A. García-Angulo. (2015). Extensive Identification of Bacterial Riboflavin Transporters and Their Distribution across Bacterial Species. PLoS One 10: e0126124.
Karpowich NK., Song JM., Cocco N. and Wang DN. (2015). ATP binding drives substrate capture in an ECF transporter by a release-and-catch mechanism. Nat Struct Mol Biol. 22(7):565-71.
Karpowich, N.K., J. Song, and D.N. Wang. (2016). An Aromatic Cap Seals the Substrate Binding Site in an ECF-Type S Subunit for Riboflavin. J. Mol. Biol. 428: 3118-3130.
Koser, S.A. (1968). Lactobacillus. In Vitamin Requirements of Bacteria and Yeasts (Thomas, C.C., ed.), Springfield, IL: pp. 340-345.
Kreneva, R.A., M.S. Gelfand, A.A. Mironov, I.A. Iomantus, I.I. Kozlov, A.S. Mironov, and D.A. Perumov. (2000). Inactivation of the ypaA gene in Bacillus subtilis: analysis of the resulting phenotypic expression. Russian J. Genet. 36: 972-974.
Ledesma, O.V., A. Ruiz Holgado, and G. Oliver. (1976). A synthetic medium for comparative nutritional studies of Lactobacilli. J. Appl. Bacteriol. 42: 123-133.
Light, S.H., L. Su, R. Rivera-Lugo, J.A. Cornejo, A. Louie, A.T. Iavarone, C.M. Ajo-Franklin, and D.A. Portnoy. (2018). A flavin-based extracellular electron transfer mechanism in diverse Gram-positive bacteria. Nature 562: 140-144.
Møretrø, T., B.F. Hagen, and L. Axelsson. (1998). A new, completely defined medium for meat lactobacilli. J. Appl. Microbiol. 85: 715-722.
Rodionov, D.A., P. Hebbeln, A. Eudes, J. ter Beek, I.A. Rodionova, G.B. Erkens, D.J. Slotboom, M.S. Gelfand, A.L. Osterman, A.D. Hanson, and T. Eitinger. (2009). A novel class of modular transporters for vitamins in prokaryotes. J. Bacteriol. 191: 42-51.
Vitreschak, A.G., D.A. Rodionov, A.A. Mironov, and M.S. Gelfand. (2002). Regulation of riboflavin biosynthesis and transport genes in bacteria by transcriptional and translational attenuation. Nucleic Acids Res. 30: 3141-3151.
Vogl, C., S. Grill, O. Schilling, J. Stülke, M. Mack, and J. Stolz. (2007). Characterization of riboflavin (vitamin B2) transport proteins from Bacillus subtilis and Corynebacterium glutamicum. J. Bacteriol. 189: 7367-7375.
Zhang P., Wang J. and Shi Y. (2010). Structure and mechanism of the S component of a bacterial ECF transporter. Nature. 468(7324):717-20.
Zhang, M., Z. Bao, Q. Zhao, H. Guo, K. Xu, C. Wang, and P. Zhang. (2014). Structure of a pantothenate transporter and implications for ECF module sharing and energy coupling of group II ECF transporters. Proc. Natl. Acad. Sci. USA 111: 18560-18565.